Regulon: PurR regulon
Species: Streptococcus mitis B6
Database: RegPrecise 3
Biological process: Purine metabolism
Effector: 5-phosphoribosyl 1-pyrophosphate
Regulator family: PurR
Regulator locus tag: smi_0302
Regulog: PurR - Streptococcaceae
Regulator type: Transcription factor
Regulation mode: repressor
Size: 13 genes in 5 operons
Method: comparative genomics reconstruction; positions are relative to the first gene's start codon

Regulated operons:
Operon purA
  Site: ATTTCCGAACAAA at -216 (score 4.3)
  purA (smi_0022): Adenylosuccinate synthetase (EC 6.3.4.4)
Operon guaC
  Site: AAATCCGAACGAT at -141 (score 4.9)
  guaC (smi_1212): GMP reductase (EC 1.7.1.7)
Operon purD-purE-purK
  Site: TAAAACGAACGTT at -56 (score 4.6)
  purD (smi_0073): Phosphoribosylamine--glycine ligase (EC 6.3.4.13)
  purE (smi_0074): Phosphoribosylaminoimidazole carboxylase catalytic subunit (EC 4.1.1.21)
  purK (smi_0075): Phosphoribosylaminoimidazole carboxylase ATPase subunit (EC 4.1.1.21)
Operon fhs
  Site: TTTTACGAACGTT at -90 (score 4.2)
  fhs (smi_1192): Formate--tetrahydrofolate ligase (EC 6.3.4.3)
Operon purC-purL-purF-purM-purN-smi_0071-purH
  Site: AAAGGCGAACTTT at 155 (score 4.3)
  purC (smi_0066): Phosphoribosylaminoimidazole-succinocarboxamide synthase (EC 6.3.2.6)
  purL (smi_0067): Phosphoribosylformylglycinamidine synthase, synthetase subunit (EC 6.3.5.3) / Phosphoribosylformylglycinamidine synthase, glutamine amidotransferase subunit (EC 6.3.5.3)
  purF (smi_0068): Amidophosphoribosyltransferase (EC 2.4.2.14)
  purM (smi_0069): Phosphoribosylformylglycinamidine cyclo-ligase (EC 6.3.3.1)
  purN (smi_0070): Phosphoribosylglycinamide formyltransferase (EC 2.1.2.2)
  smi_0071: Acetyltransferase, putative
  purH (smi_0072): IMP cyclohydrolase (EC 3.5.4.10) / Phosphoribosylaminoimidazolecarboxamide formyltransferase (EC 2.1.2.3)
